ZNF302: innate immunity interactions
Curated in InnateDB. Organism: Homo sapiens.

- ZNF302 interacts with TMEM25 (physical association). anti tag coimmunoprecipitation, epithelial cell, embryonic kidney cell line, PMID 26186194